protein O-glycosylation (Neisseria)

Source: MetaCyc pathway diagram

Processes:
1. tri-trans,hepta-cis-undecaprenyl phosphate + UDP-N,N'-diacetylbacillosamine => UMP + N,N'-diacetyl-α-D-bacillosaminyl-diphospho-tri-trans,hepta-cis-undecaprenol
   catalysed by: PglC [plasma membrane]; PglB
2. N,N'-diacetyl-α-D-bacillosaminyl-diphospho-tri-trans,hepta-cis-undecaprenol + UDP-α-D-galactose => H+ + α-D-galactosyl-(1→3)-N,N'-diacetyl-α-D-bacillosaminyl-diphospho-di-trans,octa-cis-undecaprenol + UDP
   catalysed by: PglA
3. α-D-galactosyl-(1→3)-N,N'-diacetyl-α-D-bacillosaminyl-diphospho-di-trans,octa-cis-undecaprenol + UDP-α-D-galactose => β-D-galactosyl-(1→4)-α-D-galactosyl-(1→3)-N,N'-diacetyl-α-D-bacillosaminyl-diphospho-di-trans,octa-cis-undecaprenol + UDP + H+
   catalysed by: PglE
4. β-D-galactosyl-(1→4)-α-D-galactosyl-(1→3)-N,N'-diacetyl-α-D-bacillosaminyl-diphospho-di-trans,octa-cis-undecaprenol + a [protein]-L-serine => tri-trans,hepta-cis-undecaprenyl diphosphate + H+ + a 3-O-[β-D-galactosyl-(1→4)-α-D-galactosyl-(1→3)-N,N'-diacetyl-β-D-bacillosaminyl]-(Ser)-[protein]
   catalysed by: PglO
5. N,N'-diacetyl-α-D-bacillosaminyl-diphospho-tri-trans,hepta-cis-undecaprenol + UDP-α-D-glucose => H+ + UDP + α-D-glucosyl-(1→3)-N,N'-diacetyl-α-D-bacillosaminyl-diphospho-di-trans,octa-cis-undecaprenol
   catalysed by: PglH
6. α-D-glucosyl-(1→3)-N,N'-diacetyl-α-D-bacillosaminyl-diphospho-di-trans,octa-cis-undecaprenol + a [protein]-L-serine => di-trans,octa-cis-undecaprenyl diphosphate + H+ + a 3-O-[α-D-glucosyl-(1→3)-N,N'-diacetyl-β-D-bacillosaminyl]-(Ser)-[protein]
   catalysed by: PglO

Identifier: PWY-7037
